Automatic matches of the figure's words to Homo sapiens gene names (unchecked): PTCH1, APC, GLI1

Caption: Diagram of the changes in pathway use in non-metastatic versus metastatic CCs, highlighting the metastatic transition and the recapitulation of non-metastatic CCs by in vitro conditions and of metastatic CCs by in vivo xenograft conditions. WNT-TCF and HH-GLI interactions are highlighted.Model for the proposed role of GLI1 driving the metastatic transition when its activity levels, enhanced by multiple oncogene and loss of tumour suppressor events (the oncogene load), reach a threshold. This model recapitulates morphogenetic gradient interpretation resulting in distinct cell fates during development. Cancer stem cell reprogramming is proposed to be GLI1 driven at the metastatic transition.
Paper: Loss of WNT-TCF addiction and enhancement of HH-GLI1 signalling define the metastatic transition of human colon carcinomas. Frédéric Varnat, et al. EMBO Mol Med. 2010 Nov;2(11):440-457. PMC3394505, Figure 9
Pathway figure: Loss of WNT-TCF addiction and enhancement of HH-GLI1 signalling define the metastatic transition of human colon carcinomas
